Reaction: sulfur (MNXM1107418) + but-3-enenitrile (MNXM117386) + sulfate (MNXM58) = (Z)-N-(sulfonatooxy)prop-2-enimidothioate (MNXM14349)
Mass and charge balanced.
Compounds:
- sulfur (MNXM1107418; chebi:26833), S, charge 0, SMILES S
- but-3-enenitrile (MNXM117386; chebi:183063), C4H5N, charge 0, SMILES C=CCC#N
- sulfate (MNXM58; chebi:16189), O4S, charge -2, SMILES O=S(=O)([O-])[O-]
- (Z)-N-(sulfonatooxy)prop-2-enimidothioate (MNXM14349; chebi:183062), C4H5NO4S2, charge -2, SMILES C=CC/C([S-])=N/OS(=O)(=O)[O-]

The same reaction in each source database:
- MetaCyc: N-(sulfonatooxy)prop-2-enimidothioate => but-3-enenitrile + sulfate + sulfur(0)
- Rhea: (Z)-N-(sulfonatooxy)prop-2-enimidothioate = but-3-enenitrile + sulfur + sulfate

Names: thiohydroximate-O-sulfate sulfate/sulfur-lyase (nitrile-forming)
EC numbers: 4.8.1.5 (thiohydroximate-O-sulfate sulfate/sulfur-lyase (nitrile-forming))
Source identifiers: MetaCyc RXN-18225, Rhea 69276
MetaNetX MNXR121515
